Organism: Homo sapiens

Steps (the source gives no order):

Step 1: DICER1 cleaves tRNA Lys TTT 3 in tRNA:HIV RNA hybrid
DICER1 cleaves the double-stranded RNA hybrid formed by the primer binding site (PBS) of HIV genomic RNA and tRNA Lys UUU, the tRNA that primes reverse transcription of the HIV genome. The products are a tsRNA, PBSncRNA, that is 18 nt of the 3' end of tRNA Lys UUU and an uncharacterized fragment of the HIV genome (Yeung et al. 2009).
Reaction: HIV-1 RNA template:tRNA primer → PBSncRNA (TRK-TTT3-1)
Compartment: cytosol
Catalyst: DICER1, ribonuclease III activity (EC 3.1.26.3)
Where:
  HIV-1 RNA template:tRNA primer = complex of tRNA-Lysine3, HIV-1 RNA template (EMBL:AF033819)
Evidence (PubMed): 19729508

Step 2: DICER1 cleaves tRNA
DICER1 cleaves: tRNA Gln CTG in the D-loop, releasing a 19 nt fragment from the 5' end of the tRNA (Cole et al. 2009); tRNA Gly GCC, releasing a 22 nt fragment, tRF-3b (tRF-3027b), from the 3' end of the tRNA (Maute et al. 2013); precursor tRNA Ile TAT, releasing a 21 nt fragment, known as sRNA-Ile or miR-1983, from the 3' end of the tRNA (Hasler et al. 2016, and inferred from mouse homologs). Most tRFs are thought to arise in a DICER1 independent manner, however, as deletion of DICER1 does not significantly alter tRF expression (Kumar et al. 2014, Kuscu and Kumar et al. 2018).
Reaction: Mature tRNA substrate of DICER → tRF product of DICER (RNA)
Compartment: cytosol
Catalyst: DICER1, ribonuclease III activity (EC 3.1.26.3)
Where:
  Mature tRNA substrate of DICER = any of tRNA Gly GCC (TRG-GCC1-1), tRNA Gln CTG (TRQ-CTG1-1), tRNA Ile TAT (TRI-TAT1-1)
  tRF product of DICER (RNA) = any of tRF-3b (TRG-GCC1-1) (RNA), tRNA Gln CTG (1-19) (TRQ-CTG1-1), miR-1983 (TRI-TAT1-1)
Evidence (PubMed): 29844106, 19850906, 25270025, 27345152, 23297232

Step 3: ELAC2 cleaves pre-tRNA to yield 3' trailer (type II tRF or tRF-1)
ELAC2, the cytosolic ribonuclease responsible for tRNA maturation, cleaves pre-tRNA Ser TGA to create the 3' end of the mature tRNA and a downstream fragment, tRF-1001, which persists in the cytosol (Lee et al. 2009). ELAC2 is also thought to release tRF-1002 from pre-tRNA Asp GTC, tRF-1003 from pre-tRNA Ser GCT, and tRF-1004 from pre-tRNA Asp GTC.
Reaction: Pre-tRNA substrate of ELAC2 → tRF product of ELAC2
Compartment: cytosol
Catalyst: ELAC2, RNA endonuclease activity
Where:
  Pre-tRNA substrate of ELAC2 = any of pre-tRNA Asp GTC 1-1, pre-tRNA Asp GTC 2-1, pre-tRNA Ser GCT, pre-tRNA Ser TGA
  tRF product of ELAC2 = any of tRF-1002, tRF-1004, tRF-1003, tRF-1001
Evidence (PubMed): 19933153

Step 4: ANG cleaves tRNA to yield tRNA halves
Angiogenin (ANG) cleaves within or near the anticodon of specific tRNAs including but not limited to: tRNA Arg ACG (Fu et al. 2009), tRNA Arg CCG (Fu et al. 2009), tRNA Glu CTC (Fu et al. 2009), tRNA Gly CCC (Fu et al. 2009), tRNA Gly GCC (Fu et al. 2009), tRNA Met CAT (Fu et al. 2009, Su et al. 2019), tRNA Pro AGG (Yamasaki et al. 2009), tRNA Pro TGG (Yamasaki et al. 2009), tRNA Val AAC (Fu et al. 2009), tRNA Ala AGC (Su et al. 2019), tRNA Ala CGC (Su et al. 2019), tRNA Ala TGC (Su et al. 2019), tRNA Asp GTC (Su et al. 2019), tRNA Glu TTC (Su et al. 2019), tRNA His GTG (Su et al. 2019), tRNA Leu CAG (Su et al. 2019), tRNA Leu TAG (Su et al. 2019), tRNA Lys TTT (Su et al. 2019), tRNA Ser GCT (Su et al. 2019), tRNA Ser CGA (Su et al. 2019), tRNA Val CAC (Su et al. 2019), tRNA Val TAC (Su et al. 2019) (also Lee and Vallee 1989, Saxena et al. 1992, Emara et al. 2010, Ivanov et al. 2011). The products are a 5' fragment of about 30-35 nt and a 3' fragment of about 40 nt known as tRNA halves or stress-induced tRNA fragments (tiRNAs) (Emara et al. 2010). As a result of ANG cleavage, the 5’ tRNA halves contain 5' monophosphates (Emara et al. 2010) and 3' cyclic monophosphates (Shigematsu et al. 2018), while the 3’ tRNA halves contain 5' hydroxyl groups (Shigematsu et al., 2018). ANG cleaves tRNA in response to biological conditions such as exposure to sex hormones and stresses such as starvation, oxidative stress, and virus infection (Fu et al. 2009, Emara et al. 2010, Ivanov et al. 2011, Wang et al. 2013, Honda et al. 2015, Selitsky et al. 2015), but several tRNA halves are still produced after stress in ANG knockout cells (Su et al. 2020). The 5' tiRNAs inhibit translation by displacing eIF4F from the m(7)G caps of mRNAs (Emara et al. 2010, Ivanov et al. 2011). The 3’ tiRNAs protect cells against stress-induced apoptosis by interacting with cytochrome C (inferred from mouse homologs in Saikia et al, 2014). The products of ANG have modifications present on mature tRNAs (Drino et al. 2020); therefore, the cleavage is believed to occur in the cytosol (Yamasaki et al. 2009, reviewed in Lyons et al. 2018) perhaps as ANG is translocated from receptors on the plasma membrane through the cytosol to the nucleus.
Reaction: Mature tRNA substrate of ANG → tRNA 3' half + tRNA 5' half
Compartment: cytosol
Catalyst: ANG, RNA endonuclease activity
Where:
  Mature tRNA substrate of ANG = any of tRNA Ala AGC (TRA-AGC1-1), tRNA Ala CGC (TRA-CGC1-1), tRNA Ala TGC (TRA-TGC1-1), tRNA Arg ACG (TRR-ACG1-1), tRNA Arg CCG (TRR-CCG1-1), tRNA Asp GTC (TRD-GTC1-1), tRNA Glu CTC (TRE-CTC1-1), tRNA Glu TTC (TRE-TTC1-1), tRNA Gly CCC (TRG-CCC1-1), tRNA Gly GCC (TRG-GCC1-1), tRNA His GTG (TRH-GTG1-1), tRNA Met CAT (TRM-CAT1-1), tRNA Leu CAG (TRL-CAG1), tRNA Leu TAG (TRL-TAG1-1), tRNA Lys TTT (TRK-TTT1-1), tRNA Pro AGG (TRP-AGG1-1), tRNA Pro TGG (TRP-TGG1-1), tRNA Ser CGA (TRS-CGA1-1), tRNA Ser GCT (TRS-GCT1-1), tRNA Val AAC (TRV-AAC1-1), tRNA Val CAC (TRV-CAC1-1), tRNA Val TAC (TRV-TAC1-1)
  tRNA 3' half = any of tRNA Ala AGC 3' half (TRA-AGC1-1), tRNA Ala CGC 3' half (TRA-CGC1-1), tRNA Ala TGC 3' half (TRA-TGC1-1), tRNA Arg ACG 3' half (TRR-ACG1-1), tRNA Arg CCG 3' half (TRR-CCG1-1), tRNA Asp GTC 3' half (TRD-GTC1-1), tRNA Glu CTC 3' half (TRE-CTC1-1), tRNA Glu TTC 3' half (TRE-TTC1-1), tRNA Gly CCC 3' half (TRG-CCC1-1), tRNA Gly GCC 3' half (TRG-GCC1-1), tRNA His GTG 3' half (TRH-GTG1-1), tRNA Leu CAG 3' half (TRL-CAG1), tRNA Leu TAG 3' half (TRL-TAG1-1), tRNA Lys TTT 3' half (TRK-TTT1-1), tRNA Met CAT 3' half (TRM-CAT1-1), tRNA Pro AGG 3' half (TRP-AGG1-1), tRNA Pro TGG 3' half (TRP-TGG1-1), tRNA Ser CGA 3' half (TRS-CGA1-1), tRNA Ser GCT 3' half (TRS-GCT1-1), tRNA Val AAC 3' half (TRV-AAC1-1), tRNA Val CAC 3' half (TRV-CAC1-1), tRNA Val TAC 3' half (TRV-TAC1-1)
  tRNA 5' half = any of tRNA Ala AGC 5' half (TRA-AGC1-1), tRNA Ala CGC 5' half (TRA-CGC1-1), tRNA Ala TGC 5' half (TRA-TGC1-1), tRNA Arg ACG 5' half (TRR-ACG1-1), tRNA Arg CCG 5' half (TRR-CCG1-1), tRNA Asp GTC 5' half (TRD-GTC1-1), tRNA Glu CTC 5' half (TRE-CTC1-1), tRNA Glu TTC 5' half (TRE-TTC1-1), tRNA Gly CCC 5' half (TRG-CCC1-1), tRNA Gly GCC 5' half (TRG-GCC1-1), tRNA His GTG 5' half (TRH-GTG1-1), tRNA Leu CAG 5' half (TRL-CAG1), tRNA Leu TAG 5' half (TRL-TAG1-1), tRNA Lys TTT 5' half (TRK-TTT1-1), tRNA Met CAT 5' half (TRM-CAT1-1), tRNA Pro AGG 5' half (TRP-AGG1-1), tRNA Pro TGG 5' half (TRP-TGG1-1), tRNA Ser CGA 5' half (TRS-CGA1-1), tRNA Ser GCT 5' half (TRS-GCT1-1), tRNA Val AAC 5' half (TRV-AAC1-1), tRNA Val CAC 5' half (TRV-CAC1-1), tRNA Val TAC 5' half (TRV-TAC1-1)
Evidence (PubMed): 19114040, 30058219, 21855800, 26124144, 32138588, 19332886, 20129916, 25567797, 1400510, 2730651, 23183536, 24752898, 31582561

Participating genes (28): ANG, DICER1, ELAC2, TRA-AGC1-1, TRA-CGC1-1, TRA-TGC1-1, TRD-GTC1-1, TRE-CTC1-1, TRE-TTC1-1, TRG-CCC1-1, TRG-GCC1-1, TRH-GTG1-1, TRI-TAT1-1, TRK-TTT1-1, TRK-TTT3-1, TRL-CAG1, TRL-TAG1-1, TRM-CAT1-1, TRP-AGG1-1, TRP-TGG1-1, TRQ-CTG1-1, TRR-ACG1-1, TRR-CCG1-1, TRS-CGA1-1, TRS-GCT1-1, TRV-AAC1-1, TRV-CAC1-1, TRV-TAC1-1
Human immunodeficiency virus 1 genes: EMBL:AF033819

Name of the pathway: tRNA-derived small RNA (tsRNA or tRNA-related fragment, tRF) biogenesis
Reactome R-HSA-9708296; GO: tRNA decay (GO:0016078)

Part of: Gene Silencing by RNA

Defined fragments of tRNAs, termed tRNA‑derived small RNAs (tsRNAs), have been observed in particular cell types and in response to biological conditions such as exposure to sex hormone or stresses such as hypoxia, starvation, oxidative stress, and virus infection (reviewed in Keam and Hutvagner 2015, Kumar et al. 2016, Oberbauer and Schaefer 2018, Park et al. 2020, Su et al. 2020, Xie et al. 2020, Zhu et al. 2020). Rather than being the random products of tRNA degradation, tsRNAs appear to be the specific products of ribonucleases. Two categories of tRNA‑derived small RNAs (tsRNAs) have been described: (1) longer (31‑40nt) tsRNAs known as tRNA halves or stress‑induced tsRNAs (tiRNAs) that are produced by single cleavage of tRNAs within or near the anticodon and (2) shorter (15‑30 nt) tsRNAs termed tRNA-related fragments (tRFs) that result from cleavage closer to the 5' or 3' end of the tRNA. tRF-3s are derived from the 3' region of the tRNA, approximately the region from the T loop to the 3' terminus. tRF-5s are derived from the 5' region of the tRNA, approximately the region from the D loop to the 5' terminus. tRF2‑type tRFs (also called internal tRFs) are derived from the central region of the tRNA, approximately the region between the D loop and the T loop and containing the anticodon. tRF-1s, also known as Type II tRFs or 3’U tRFs, are the 3' trailers of particular tRNAs that persist after processing.
In most cases the enzymes responsible for the cleavages are not yet known, however several ribonucleases involved in cleavage of tRNA have been identified: the secreted and endocytosed ribonuclease A family members angiogenin (ANG) and RNase 1; the interferon-induced ribonucleases RNase L, Schlafen 11 (SLFN11) and Schlafen13 (SLFN13 or RNase S13); the cytosolic ribonuclease III‑like (double strand RNA‑specific) enzyme DICER1; and the RNA processing enzyme ELAC2. ANG is secreted, binds receptors on cell membranes, is endocytosed, and translocates to the nucleus. ANG cleaves within the anticodon loop to produce tRNA halves and the cleavage is thought to occur while ANG is transiently located in the cytosol (Lee and Vallee 1989, Saxena et al. 1992, Fu et al. 2009, Yamasaki et al. 2009, Emara et al. 2010, Ivanov et al. 2011). Cleavage by ANG is observed in response to cellular stresses such as starvation (Fu et al. 2009, Yamasaki et al. 2009, Emara et al. 2010, Ivanov et al. 2011). However, ANG knockout cells continue to produce stress-induced tRNA halves, suggesting that other enzymes are also involved in producing the halves (Su et al. 2019). Similar to ANG as an RNase A member, the secreted endoribonuclease RNase 1 cleaves tRNAs at the anticodon loop in the extracellular space (Nechooshtan et al. 2020).
Interferon-induced RNases can also cleave tRNAs. RNase L is responsive to double stranded RNAs and cleaves at the tRNA anticodon loop (Donovan et al. 2017). Schlafen family members SLFN11 and SLFN13 can also cleave tRNAs (Li et al. 2018, Yang et al. 2018).
DICER1 cleaves double‑stranded regions of tRNAs near the 5' terminus or 3' terminus to produce short tRFs (Cole et al. 2009, Yeung et al. 2009, Maute et al. 2013, Hasler et al. 2016). The mechanism that dissociates the double‑stranded products of DICER1 to yield single‑stranded tRFs may be the same as that for miRNAs, but this has not yet been demonstrated. Furthermore, the bulk of the short tRFs is still detected in DICER1-null cells (Kumar 2014, Kuscu & Kumar et al. 2018), suggesting other unknown factors are involved in their biogenesis. ELAC2 in the cytosol cleaves the 3' trailers of precursors of tRNA Ser TGA, tRNA Ser GTC, and tRNA Asp GTC, and tRNA Asp GTC (Lee et al. 2009). The trailers (also called tRF-1s) then persist in the cytosol (Kumar et al. 2014).
Evidence (PubMed): 19114040, 27263052, 21855800, 30563140, 32609822, 27345152, 32992597, 29844106, 1400510, 19850906, 2730651, 26703738, 19729508, 31582561, 29563550, 32606362, 25270025, 32195016, 19332886, 20129916, 28808124, 19933153, 32841070, 30374083, 23297232